# Glycerol-3-phosphate dehydrogenase [NAD+], cytoplasmic (gene GPD1, UniProt Q5EA88, BMDBP00931) (part 25 of 47)

Organism: Bos taurus

## Pathways
De Novo Triacylglycerol Biosynthesis TG(16:1(9Z)/20:3(8Z,11Z,14Z)/24:0) (SMP0074467); De Novo Triacylglycerol Biosynthesis TG(16:1(9Z)/20:3(8Z,11Z,14Z)/24:1(15Z)) (SMP0074468); De Novo Triacylglycerol Biosynthesis TG(16:1(9Z)/20:4(5Z,8Z,11Z,14Z)/20:4(5Z,8Z,11Z,14Z)) (SMP0074469); De Novo Triacylglycerol Biosynthesis TG(16:1(9Z)/20:4(5Z,8Z,11Z,14Z)/20:4(8Z,11Z,14Z,17Z)) (SMP0074470); De Novo Triacylglycerol Biosynthesis TG(16:1(9Z)/20:4(5Z,8Z,11Z,14Z)/20:5(5Z,8Z,11Z,14Z,17Z)) (SMP0074471); De Novo Triacylglycerol Biosynthesis TG(16:1(9Z)/20:4(5Z,8Z,11Z,14Z)/22:0) (SMP0074472); De Novo Triacylglycerol Biosynthesis TG(16:1(9Z)/20:4(5Z,8Z,11Z,14Z)/22:1(13Z)) (SMP0074473); De Novo Triacylglycerol Biosynthesis TG(16:1(9Z)/20:4(5Z,8Z,11Z,14Z)/22:2(13Z,16Z)) (SMP0074474); De Novo Triacylglycerol Biosynthesis TG(16:1(9Z)/20:4(5Z,8Z,11Z,14Z)/22:4(7Z,10Z,13Z,16Z)) (SMP0074475); De Novo Triacylglycerol Biosynthesis TG(16:1(9Z)/20:4(5Z,8Z,11Z,14Z)/22:5(4Z,7Z,10Z,13Z,16Z)) (SMP0074476); De Novo Triacylglycerol Biosynthesis TG(16:1(9Z)/20:4(5Z,8Z,11Z,14Z)/22:5(7Z,10Z,13Z,16Z,19Z)) (SMP0074477); De Novo Triacylglycerol Biosynthesis TG(16:1(9Z)/20:4(5Z,8Z,11Z,14Z)/22:6(4Z,7Z,10Z,13Z,16Z,19Z)) (SMP0074478); De Novo Triacylglycerol Biosynthesis TG(16:1(9Z)/20:4(5Z,8Z,11Z,14Z)/24:0) (SMP0074479); De Novo Triacylglycerol Biosynthesis TG(16:1(9Z)/20:4(5Z,8Z,11Z,14Z)/24:1(15Z)) (SMP0074480); De Novo Triacylglycerol Biosynthesis TG(16:1(9Z)/20:4(8Z,11Z,14Z,17Z)/20:4(8Z,11Z,14Z,17Z)) (SMP0074481); De Novo Triacylglycerol Biosynthesis TG(16:1(9Z)/20:4(8Z,11Z,14Z,17Z)/20:5(5Z,8Z,11Z,14Z,17Z)) (SMP0074482); De Novo Triacylglycerol Biosynthesis TG(16:1(9Z)/20:4(8Z,11Z,14Z,17Z)/22:0) (SMP0074483); De Novo Triacylglycerol Biosynthesis TG(16:1(9Z)/20:4(8Z,11Z,14Z,17Z)/22:1(13Z)) (SMP0074484); De Novo Triacylglycerol Biosynthesis TG(16:1(9Z)/20:4(8Z,11Z,14Z,17Z)/22:2(13Z,16Z)) (SMP0074485); De Novo Triacylglycerol Biosynthesis TG(16:1(9Z)/20:4(8Z,11Z,14Z,17Z)/22:4(7Z,10Z,13Z,16Z)) (SMP0074486); De Novo Triacylglycerol Biosynthesis TG(16:1(9Z)/20:4(8Z,11Z,14Z,17Z)/22:5(4Z,7Z,10Z,13Z,16Z)) (SMP0074487); De Novo Triacylglycerol Biosynthesis TG(16:1(9Z)/20:4(8Z,11Z,14Z,17Z)/22:5(7Z,10Z,13Z,16Z,19Z)) (SMP0074488); De Novo Triacylglycerol Biosynthesis TG(16:1(9Z)/20:4(8Z,11Z,14Z,17Z)/22:6(4Z,7Z,10Z,13Z,16Z,19Z)) (SMP0074489); De Novo Triacylglycerol Biosynthesis TG(16:1(9Z)/20:4(8Z,11Z,14Z,17Z)/24:0) (SMP0074490); De Novo Triacylglycerol Biosynthesis TG(16:1(9Z)/20:4(8Z,11Z,14Z,17Z)/24:1(15Z)) (SMP0074491); De Novo Triacylglycerol Biosynthesis TG(16:1(9Z)/20:5(5Z,8Z,11Z,14Z,17Z)/20:5(5Z,8Z,11Z,14Z,17Z)) (SMP0074492); De Novo Triacylglycerol Biosynthesis TG(16:1(9Z)/20:5(5Z,8Z,11Z,14Z,17Z)/22:0) (SMP0074493); De Novo Triacylglycerol Biosynthesis TG(16:1(9Z)/20:5(5Z,8Z,11Z,14Z,17Z)/22:1(13Z)) (SMP0074494); De Novo Triacylglycerol Biosynthesis TG(16:1(9Z)/20:5(5Z,8Z,11Z,14Z,17Z)/22:2(13Z,16Z)) (SMP0074495); De Novo Triacylglycerol Biosynthesis TG(16:1(9Z)/20:5(5Z,8Z,11Z,14Z,17Z)/22:4(7Z,10Z,13Z,16Z)) (SMP0074496); De Novo Triacylglycerol Biosynthesis TG(16:1(9Z)/20:5(5Z,8Z,11Z,14Z,17Z)/22:5(4Z,7Z,10Z,13Z,16Z)) (SMP0074497); De Novo Triacylglycerol Biosynthesis TG(16:1(9Z)/20:5(5Z,8Z,11Z,14Z,17Z)/22:5(7Z,10Z,13Z,16Z,19Z)) (SMP0074498); De Novo Triacylglycerol Biosynthesis TG(16:1(9Z)/20:5(5Z,8Z,11Z,14Z,17Z)/22:6(4Z,7Z,10Z,13Z,16Z,19Z)) (SMP0074499); De Novo Triacylglycerol Biosynthesis TG(16:1(9Z)/20:5(5Z,8Z,11Z,14Z,17Z)/24:0) (SMP0074500); De Novo Triacylglycerol Biosynthesis TG(16:1(9Z)/20:5(5Z,8Z,11Z,14Z,17Z)/24:1(15Z)) (SMP0074501); De Novo Triacylglycerol Biosynthesis TG(16:1(9Z)/22:0/22:0) (SMP0074502); De Novo Triacylglycerol Biosynthesis TG(16:1(9Z)/22:0/22:1(13Z)) (SMP0074503); De Novo Triacylglycerol Biosynthesis TG(16:1(9Z)/22:0/22:2(13Z,16Z)) (SMP0074504); De Novo Triacylglycerol Biosynthesis TG(16:1(9Z)/22:0/22:4(7Z,10Z,13Z,16Z)) (SMP0074505); De Novo Triacylglycerol Biosynthesis TG(16:1(9Z)/22:0/22:5(4Z,7Z,10Z,13Z,16Z)) (SMP0074506); De Novo Triacylglycerol Biosynthesis TG(16:1(9Z)/22:0/22:5(7Z,10Z,13Z,16Z,19Z)) (SMP0074507); De Novo Triacylglycerol Biosynthesis TG(16:1(9Z)/22:0/22:6(4Z,7Z,10Z,13Z,16Z,19Z)) (SMP0074508); De Novo Triacylglycerol Biosynthesis TG(16:1(9Z)/22:0/24:0) (SMP0074509); De Novo Triacylglycerol Biosynthesis TG(16:1(9Z)/22:0/24:1(15Z)) (SMP0074510); De Novo Triacylglycerol Biosynthesis TG(16:1(9Z)/22:1(13Z)/22:1(13Z)) (SMP0074511); De Novo Triacylglycerol Biosynthesis TG(16:1(9Z)/22:1(13Z)/22:2(13Z,16Z)) (SMP0074512); De Novo Triacylglycerol Biosynthesis TG(16:1(9Z)/22:1(13Z)/22:4(7Z,10Z,13Z,16Z)) (SMP0074513); De Novo Triacylglycerol Biosynthesis TG(16:1(9Z)/22:1(13Z)/22:5(4Z,7Z,10Z,13Z,16Z)) (SMP0074514); De Novo Triacylglycerol Biosynthesis TG(16:1(9Z)/22:1(13Z)/22:5(7Z,10Z,13Z,16Z,19Z)) (SMP0074515); De Novo Triacylglycerol Biosynthesis TG(16:1(9Z)/22:1(13Z)/22:6(4Z,7Z,10Z,13Z,16Z,19Z)) (SMP0074516); De Novo Triacylglycerol Biosynthesis TG(16:1(9Z)/22:1(13Z)/24:0) (SMP0074517); De Novo Triacylglycerol Biosynthesis TG(16:1(9Z)/22:1(13Z)/24:1(15Z)) (SMP0074518); De Novo Triacylglycerol Biosynthesis TG(16:1(9Z)/22:2(13Z,16Z)/22:2(13Z,16Z)) (SMP0074519); De Novo Triacylglycerol Biosynthesis TG(16:1(9Z)/22:2(13Z,16Z)/22:4(7Z,10Z,13Z,16Z)) (SMP0074520); De Novo Triacylglycerol Biosynthesis TG(16:1(9Z)/22:2(13Z,16Z)/22:5(4Z,7Z,10Z,13Z,16Z)) (SMP0074521); De Novo Triacylglycerol Biosynthesis TG(16:1(9Z)/22:2(13Z,16Z)/22:5(7Z,10Z,13Z,16Z,19Z)) (SMP0074522); De Novo Triacylglycerol Biosynthesis TG(16:1(9Z)/22:2(13Z,16Z)/22:6(4Z,7Z,10Z,13Z,16Z,19Z)) (SMP0074523); De Novo Triacylglycerol Biosynthesis TG(16:1(9Z)/22:2(13Z,16Z)/24:0) (SMP0074524); De Novo Triacylglycerol Biosynthesis TG(16:1(9Z)/22:2(13Z,16Z)/24:1(15Z)) (SMP0074525); De Novo Triacylglycerol Biosynthesis TG(16:1(9Z)/22:4(7Z,10Z,13Z,16Z)/22:4(7Z,10Z,13Z,16Z)) (SMP0074526); De Novo Triacylglycerol Biosynthesis TG(16:1(9Z)/22:4(7Z,10Z,13Z,16Z)/22:5(4Z,7Z,10Z,13Z,16Z)) (SMP0074527); De Novo Triacylglycerol Biosynthesis TG(16:1(9Z)/22:4(7Z,10Z,13Z,16Z)/22:5(7Z,10Z,13Z,16Z,19Z)) (SMP0074528); De Novo Triacylglycerol Biosynthesis TG(16:1(9Z)/22:4(7Z,10Z,13Z,16Z)/22:6(4Z,7Z,10Z,13Z,16Z,19Z)) (SMP0074529); De Novo Triacylglycerol Biosynthesis TG(16:1(9Z)/22:4(7Z,10Z,13Z,16Z)/24:0) (SMP0074530); De Novo Triacylglycerol Biosynthesis TG(16:1(9Z)/22:4(7Z,10Z,13Z,16Z)/24:1(15Z)) (SMP0074531); De Novo Triacylglycerol Biosynthesis TG(16:1(9Z)/22:5(4Z,7Z,10Z,13Z,16Z)/22:5(4Z,7Z,10Z,13Z,16Z)) (SMP0074532); De Novo Triacylglycerol Biosynthesis TG(16:1(9Z)/22:5(4Z,7Z,10Z,13Z,16Z)/22:5(7Z,10Z,13Z,16Z,19Z)) (SMP0074533); De Novo Triacylglycerol Biosynthesis TG(16:1(9Z)/22:5(4Z,7Z,10Z,13Z,16Z)/22:6(4Z,7Z,10Z,13Z,16Z,19Z)) (SMP0074534); De Novo Triacylglycerol Biosynthesis TG(16:1(9Z)/22:5(4Z,7Z,10Z,13Z,16Z)/24:0) (SMP0074535); De Novo Triacylglycerol Biosynthesis TG(16:1(9Z)/22:5(4Z,7Z,10Z,13Z,16Z)/24:1(15Z)) (SMP0074536); De Novo Triacylglycerol Biosynthesis TG(16:1(9Z)/22:5(7Z,10Z,13Z,16Z,19Z)/22:5(7Z,10Z,13Z,16Z,19Z)) (SMP0074537); De Novo Triacylglycerol Biosynthesis TG(16:1(9Z)/22:5(7Z,10Z,13Z,16Z,19Z)/22:6(4Z,7Z,10Z,13Z,16Z,19Z)) (SMP0074538); De Novo Triacylglycerol Biosynthesis TG(16:1(9Z)/22:5(7Z,10Z,13Z,16Z,19Z)/24:0) (SMP0074539); De Novo Triacylglycerol Biosynthesis TG(16:1(9Z)/22:5(7Z,10Z,13Z,16Z,19Z)/24:1(15Z)) (SMP0074540); De Novo Triacylglycerol Biosynthesis TG(16:1(9Z)/22:6(4Z,7Z,10Z,13Z,16Z,19Z)/22:6(4Z,7Z,10Z,13Z,16Z,19Z)) (SMP0074541); De Novo Triacylglycerol Biosynthesis TG(16:1(9Z)/22:6(4Z,7Z,10Z,13Z,16Z,19Z)/24:0) (SMP0074542); De Novo Triacylglycerol Biosynthesis TG(16:1(9Z)/22:6(4Z,7Z,10Z,13Z,16Z,19Z)/24:1(15Z)) (SMP0074543); De Novo Triacylglycerol Biosynthesis TG(16:1(9Z)/24:0/24:0) (SMP0074544); De Novo Triacylglycerol Biosynthesis TG(16:1(9Z)/24:0/24:1(15Z)) (SMP0074545); De Novo Triacylglycerol Biosynthesis TG(16:1(9Z)/24:1(15Z)/24:1(15Z)) (SMP0074546); De Novo Triacylglycerol Biosynthesis TG(18:0/18:0/18:0) (SMP0074547); De Novo Triacylglycerol Biosynthesis TG(18:0/18:0/18:1(11Z)) (SMP0074548); De Novo Triacylglycerol Biosynthesis TG(18:0/18:0/18:1(9Z)) (SMP0074549); De Novo Triacylglycerol Biosynthesis TG(18:0/18:0/18:2(9Z,12Z)) (SMP0074550); De Novo Triacylglycerol Biosynthesis TG(18:0/18:0/18:3(6Z,9Z,12Z)) (SMP0074551); De Novo Triacylglycerol Biosynthesis TG(18:0/18:0/18:3(9Z,12Z,15Z)) (SMP0074552); De Novo Triacylglycerol Biosynthesis TG(18:0/18:0/18:4(6Z,9Z,12Z,15Z)) (SMP0074553); De Novo Triacylglycerol Biosynthesis TG(18:0/18:0/20:0) (SMP0074554); De Novo Triacylglycerol Biosynthesis TG(18:0/18:0/20:1(11Z)) (SMP0074555); De Novo Triacylglycerol Biosynthesis TG(18:0/18:0/20:2(11Z,14Z)) (SMP0074556); De Novo Triacylglycerol Biosynthesis TG(18:0/18:0/20:3(5Z,8Z,11Z)) (SMP0074557); De Novo Triacylglycerol Biosynthesis TG(18:0/18:0/20:3(8Z,11Z,14Z)) (SMP0074558); De Novo Triacylglycerol Biosynthesis TG(18:0/18:0/20:4(5Z,8Z,11Z,14Z)) (SMP0074559); De Novo Triacylglycerol Biosynthesis TG(18:0/18:0/20:4(8Z,11Z,14Z,17Z)) (SMP0074560); De Novo Triacylglycerol Biosynthesis TG(18:0/18:0/20:5(5Z,8Z,11Z,14Z,17Z)) (SMP0074561); De Novo Triacylglycerol Biosynthesis TG(18:0/18:0/22:0) (SMP0074562); De Novo Triacylglycerol Biosynthesis TG(18:0/18:0/22:1(13Z)) (SMP0074563); De Novo Triacylglycerol Biosynthesis TG(18:0/18:0/22:2(13Z,16Z)) (SMP0074564); De Novo Triacylglycerol Biosynthesis TG(18:0/18:0/22:4(7Z,10Z,13Z,16Z)) (SMP0074565); De Novo Triacylglycerol Biosynthesis TG(18:0/18:0/22:5(4Z,7Z,10Z,13Z,16Z)) (SMP0074566); De Novo Triacylglycerol Biosynthesis TG(18:0/18:0/22:5(7Z,10Z,13Z,16Z,19Z)) (SMP0074567); De Novo Triacylglycerol Biosynthesis TG(18:0/18:0/22:6(4Z,7Z,10Z,13Z,16Z,19Z)) (SMP0074568); De Novo Triacylglycerol Biosynthesis TG(18:0/18:0/24:0) (SMP0074569); De Novo Triacylglycerol Biosynthesis TG(18:0/18:0/24:1(15Z)) (SMP0074570); De Novo Triacylglycerol Biosynthesis TG(18:0/18:1(11Z)/18:1(11Z)) (SMP0074571); De Novo Triacylglycerol Biosynthesis TG(18:0/18:1(11Z)/18:1(9Z)) (SMP0074572); De Novo Triacylglycerol Biosynthesis TG(18:0/18:1(11Z)/18:2(9Z,12Z)) (SMP0074573); De Novo Triacylglycerol Biosynthesis TG(18:0/18:1(11Z)/18:3(6Z,9Z,12Z)) (SMP0074574); De Novo Triacylglycerol Biosynthesis TG(18:0/18:1(11Z)/18:3(9Z,12Z,15Z)) (SMP0074575); De Novo Triacylglycerol Biosynthesis TG(18:0/18:1(11Z)/18:4(6Z,9Z,12Z,15Z)) (SMP0074576); De Novo Triacylglycerol Biosynthesis TG(18:0/18:1(11Z)/20:0) (SMP0074577); De Novo Triacylglycerol Biosynthesis TG(18:0/18:1(11Z)/20:1(11Z)) (SMP0074578); De Novo Triacylglycerol Biosynthesis TG(18:0/18:1(11Z)/20:2(11Z,14Z)) (SMP0074579); De Novo Triacylglycerol Biosynthesis TG(18:0/18:1(11Z)/20:3(5Z,8Z,11Z)) (SMP0074580); De Novo Triacylglycerol Biosynthesis TG(18:0/18:1(11Z)/20:3(8Z,11Z,14Z)) (SMP0074581); De Novo Triacylglycerol Biosynthesis TG(18:0/18:1(11Z)/20:4(5Z,8Z,11Z,14Z)) (SMP0074582); De Novo Triacylglycerol Biosynthesis TG(18:0/18:1(11Z)/20:4(8Z,11Z,14Z,17Z)) (SMP0074583); De Novo Triacylglycerol Biosynthesis TG(18:0/18:1(11Z)/20:5(5Z,8Z,11Z,14Z,17Z)) (SMP0074584); De Novo Triacylglycerol Biosynthesis TG(18:0/18:1(11Z)/22:0) (SMP0074585); De Novo Triacylglycerol Biosynthesis TG(18:0/18:1(11Z)/22:1(13Z)) (SMP0074586); De Novo Triacylglycerol Biosynthesis TG(18:0/18:1(11Z)/22:2(13Z,16Z)) (SMP0074587); De Novo Triacylglycerol Biosynthesis TG(18:0/18:1(11Z)/22:4(7Z,10Z,13Z,16Z)) (SMP0074588); De Novo Triacylglycerol Biosynthesis TG(18:0/18:1(11Z)/22:5(4Z,7Z,10Z,13Z,16Z)) (SMP0074589); De Novo Triacylglycerol Biosynthesis TG(18:0/18:1(11Z)/22:5(7Z,10Z,13Z,16Z,19Z)) (SMP0074590); De Novo Triacylglycerol Biosynthesis TG(18:0/18:1(11Z)/22:6(4Z,7Z,10Z,13Z,16Z,19Z)) (SMP0074591); De Novo Triacylglycerol Biosynthesis TG(18:0/18:1(11Z)/24:0) (SMP0074592); De Novo Triacylglycerol Biosynthesis TG(18:0/18:1(11Z)/24:1(15Z)) (SMP0074593); De Novo Triacylglycerol Biosynthesis TG(18:0/18:1(9Z)/18:1(9Z)) (SMP0074594); De Novo Triacylglycerol Biosynthesis TG(18:0/18:1(9Z)/18:2(9Z,12Z)) (SMP0074595); De Novo Triacylglycerol Biosynthesis TG(18:0/18:1(9Z)/18:3(6Z,9Z,12Z)) (SMP0074596); De Novo Triacylglycerol Biosynthesis TG(18:0/18:1(9Z)/18:3(9Z,12Z,15Z)) (SMP0074597); De Novo Triacylglycerol Biosynthesis TG(18:0/18:1(9Z)/18:4(6Z,9Z,12Z,15Z)) (SMP0074598); De Novo Triacylglycerol Biosynthesis TG(18:0/18:1(9Z)/20:0) (SMP0074599); De Novo Triacylglycerol Biosynthesis TG(18:0/18:1(9Z)/20:1(11Z)) (SMP0074600); De Novo Triacylglycerol Biosynthesis TG(18:0/18:1(9Z)/20:2(11Z,14Z)) (SMP0074601); De Novo Triacylglycerol Biosynthesis TG(18:0/18:1(9Z)/20:3(5Z,8Z,11Z)) (SMP0074602); De Novo Triacylglycerol Biosynthesis TG(18:0/18:1(9Z)/20:3(8Z,11Z,14Z)) (SMP0074603); De Novo Triacylglycerol Biosynthesis TG(18:0/18:1(9Z)/20:4(5Z,8Z,11Z,14Z)) (SMP0074604); De Novo Triacylglycerol Biosynthesis TG(18:0/18:1(9Z)/20:4(8Z,11Z,14Z,17Z)) (SMP0074605); De Novo Triacylglycerol Biosynthesis TG(18:0/18:1(9Z)/20:5(5Z,8Z,11Z,14Z,17Z)) (SMP0074606); De Novo Triacylglycerol Biosynthesis TG(18:0/18:1(9Z)/22:0) (SMP0074607); De Novo Triacylglycerol Biosynthesis TG(18:0/18:1(9Z)/22:1(13Z)) (SMP0074608); De Novo Triacylglycerol Biosynthesis TG(18:0/18:1(9Z)/22:2(13Z,16Z)) (SMP0074609); De Novo Triacylglycerol Biosynthesis TG(18:0/18:1(9Z)/22:4(7Z,10Z,13Z,16Z)) (SMP0074610); De Novo Triacylglycerol Biosynthesis TG(18:0/18:1(9Z)/22:5(4Z,7Z,10Z,13Z,16Z)) (SMP0074611); De Novo Triacylglycerol Biosynthesis TG(18:0/18:1(9Z)/22:5(7Z,10Z,13Z,16Z,19Z)) (SMP0074612); De Novo Triacylglycerol Biosynthesis TG(18:0/18:1(9Z)/22:6(4Z,7Z,10Z,13Z,16Z,19Z)) (SMP0074613); De Novo Triacylglycerol Biosynthesis TG(18:0/18:1(9Z)/24:0) (SMP0074614); De Novo Triacylglycerol Biosynthesis TG(18:0/18:1(9Z)/24:1(15Z)) (SMP0074615); De Novo Triacylglycerol Biosynthesis TG(18:0/18:2(9Z,12Z)/18:2(9Z,12Z)) (SMP0074616); De Novo Triacylglycerol Biosynthesis TG(18:0/18:2(9Z,12Z)/18:3(6Z,9Z,12Z)) (SMP0074617); De Novo Triacylglycerol Biosynthesis TG(18:0/18:2(9Z,12Z)/18:3(9Z,12Z,15Z)) (SMP0074618); De Novo Triacylglycerol Biosynthesis TG(18:0/18:2(9Z,12Z)/18:4(6Z,9Z,12Z,15Z)) (SMP0074619); De Novo Triacylglycerol Biosynthesis TG(18:0/18:2(9Z,12Z)/20:0) (SMP0074620); De Novo Triacylglycerol Biosynthesis TG(18:0/18:2(9Z,12Z)/20:1(11Z)) (SMP0074621); De Novo Triacylglycerol Biosynthesis TG(18:0/18:2(9Z,12Z)/20:2(11Z,14Z)) (SMP0074622); De Novo Triacylglycerol Biosynthesis TG(18:0/18:2(9Z,12Z)/20:3(5Z,8Z,11Z)) (SMP0074623); De Novo Triacylglycerol Biosynthesis TG(18:0/18:2(9Z,12Z)/20:3(8Z,11Z,14Z)) (SMP0074624); De Novo Triacylglycerol Biosynthesis TG(18:0/18:2(9Z,12Z)/20:4(5Z,8Z,11Z,14Z)) (SMP0074625); De Novo Triacylglycerol Biosynthesis TG(18:0/18:2(9Z,12Z)/20:4(8Z,11Z,14Z,17Z)) (SMP0074626); De Novo Triacylglycerol Biosynthesis TG(18:0/18:2(9Z,12Z)/20:5(5Z,8Z,11Z,14Z,17Z)) (SMP0074627); De Novo Triacylglycerol Biosynthesis TG(18:0/18:2(9Z,12Z)/22:0) (SMP0074628); De Novo Triacylglycerol Biosynthesis TG(18:0/18:2(9Z,12Z)/22:1(13Z)) (SMP0074629); De Novo Triacylglycerol Biosynthesis TG(18:0/18:2(9Z,12Z)/22:2(13Z,16Z)) (SMP0074630); De Novo Triacylglycerol Biosynthesis TG(18:0/18:2(9Z,12Z)/22:4(7Z,10Z,13Z,16Z)) (SMP0074631); De Novo Triacylglycerol Biosynthesis TG(18:0/18:2(9Z,12Z)/22:5(4Z,7Z,10Z,13Z,16Z)) (SMP0074632); De Novo Triacylglycerol Biosynthesis TG(18:0/18:2(9Z,12Z)/22:5(7Z,10Z,13Z,16Z,19Z)) (SMP0074633); De Novo Triacylglycerol Biosynthesis TG(18:0/18:2(9Z,12Z)/22:6(4Z,7Z,10Z,13Z,16Z,19Z)) (SMP0074634); De Novo Triacylglycerol Biosynthesis TG(18:0/18:2(9Z,12Z)/24:0) (SMP0074635); De Novo Triacylglycerol Biosynthesis TG(18:0/18:2(9Z,12Z)/24:1(15Z)) (SMP0074636); De Novo Triacylglycerol Biosynthesis TG(18:0/18:3(6Z,9Z,12Z)/18:3(6Z,9Z,12Z)) (SMP0074637); De Novo Triacylglycerol Biosynthesis TG(18:0/18:3(6Z,9Z,12Z)/18:3(9Z,12Z,15Z)) (SMP0074638); De Novo Triacylglycerol Biosynthesis TG(18:0/18:3(6Z,9Z,12Z)/18:4(6Z,9Z,12Z,15Z)) (SMP0074639); De Novo Triacylglycerol Biosynthesis TG(18:0/18:3(6Z,9Z,12Z)/20:0) (SMP0074640); De Novo Triacylglycerol Biosynthesis TG(18:0/18:3(6Z,9Z,12Z)/20:1(11Z)) (SMP0074641); De Novo Triacylglycerol Biosynthesis TG(18:0/18:3(6Z,9Z,12Z)/20:2(11Z,14Z)) (SMP0074642); De Novo Triacylglycerol Biosynthesis TG(18:0/18:3(6Z,9Z,12Z)/20:3(5Z,8Z,11Z)) (SMP0074643); De Novo Triacylglycerol Biosynthesis TG(18:0/18:3(6Z,9Z,12Z)/20:3(8Z,11Z,14Z)) (SMP0074644); De Novo Triacylglycerol Biosynthesis TG(18:0/18:3(6Z,9Z,12Z)/20:4(5Z,8Z,11Z,14Z)) (SMP0074645); De Novo Triacylglycerol Biosynthesis TG(18:0/18:3(6Z,9Z,12Z)/20:4(8Z,11Z,14Z,17Z)) (SMP0074646); De Novo Triacylglycerol Biosynthesis TG(18:0/18:3(6Z,9Z,12Z)/20:5(5Z,8Z,11Z,14Z,17Z)) (SMP0074647); De Novo Triacylglycerol Biosynthesis TG(18:0/18:3(6Z,9Z,12Z)/22:0) (SMP0074648); De Novo Triacylglycerol Biosynthesis TG(18:0/18:3(6Z,9Z,12Z)/22:1(13Z)) (SMP0074649); De Novo Triacylglycerol Biosynthesis TG(18:0/18:3(6Z,9Z,12Z)/22:2(13Z,16Z)) (SMP0074650); De Novo Triacylglycerol Biosynthesis TG(18:0/18:3(6Z,9Z,12Z)/22:4(7Z,10Z,13Z,16Z)) (SMP0074651); De Novo Triacylglycerol Biosynthesis TG(18:0/18:3(6Z,9Z,12Z)/22:5(4Z,7Z,10Z,13Z,16Z)) (SMP0074652); De Novo Triacylglycerol Biosynthesis TG(18:0/18:3(6Z,9Z,12Z)/22:5(7Z,10Z,13Z,16Z,19Z)) (SMP0074653); De Novo Triacylglycerol Biosynthesis TG(18:0/18:3(6Z,9Z,12Z)/22:6(4Z,7Z,10Z,13Z,16Z,19Z)) (SMP0074654); De Novo Triacylglycerol Biosynthesis TG(18:0/18:3(6Z,9Z,12Z)/24:0) (SMP0074655); De Novo Triacylglycerol Biosynthesis TG(18:0/18:3(6Z,9Z,12Z)/24:1(15Z)) (SMP0074656); De Novo Triacylglycerol Biosynthesis TG(18:0/18:3(9Z,12Z,15Z)/18:3(9Z,12Z,15Z)) (SMP0074657); De Novo Triacylglycerol Biosynthesis TG(18:0/18:3(9Z,12Z,15Z)/18:4(6Z,9Z,12Z,15Z)) (SMP0074658); De Novo Triacylglycerol Biosynthesis TG(18:0/18:3(9Z,12Z,15Z)/20:0) (SMP0074659); De Novo Triacylglycerol Biosynthesis TG(18:0/18:3(9Z,12Z,15Z)/20:1(11Z)) (SMP0074660); De Novo Triacylglycerol Biosynthesis TG(18:0/18:3(9Z,12Z,15Z)/20:2(11Z,14Z)) (SMP0074661); De Novo Triacylglycerol Biosynthesis TG(18:0/18:3(9Z,12Z,15Z)/20:3(5Z,8Z,11Z)) (SMP0074662); De Novo Triacylglycerol Biosynthesis TG(18:0/18:3(9Z,12Z,15Z)/20:3(8Z,11Z,14Z)) (SMP0074663); De Novo Triacylglycerol Biosynthesis TG(18:0/18:3(9Z,12Z,15Z)/20:4(5Z,8Z,11Z,14Z)) (SMP0074664); De Novo Triacylglycerol Biosynthesis TG(18:0/18:3(9Z,12Z,15Z)/20:4(8Z,11Z,14Z,17Z)) (SMP0074665); De Novo Triacylglycerol Biosynthesis TG(18:0/18:3(9Z,12Z,15Z)/20:5(5Z,8Z,11Z,14Z,17Z)) (SMP0074666); De Novo Triacylglycerol Biosynthesis TG(18:0/18:3(9Z,12Z,15Z)/22:0) (SMP0074667); De Novo Triacylglycerol Biosynthesis TG(18:0/18:3(9Z,12Z,15Z)/22:1(13Z)) (SMP0074668); De Novo Triacylglycerol Biosynthesis TG(18:0/18:3(9Z,12Z,15Z)/22:2(13Z,16Z)) (SMP0074669); De Novo Triacylglycerol Biosynthesis TG(18:0/18:3(9Z,12Z,15Z)/22:4(7Z,10Z,13Z,16Z)) (SMP0074670); De Novo Triacylglycerol Biosynthesis TG(18:0/18:3(9Z,12Z,15Z)/22:5(4Z,7Z,10Z,13Z,16Z)) (SMP0074671); De Novo Triacylglycerol Biosynthesis TG(18:0/18:3(9Z,12Z,15Z)/22:5(7Z,10Z,13Z,16Z,19Z)) (SMP0074672); De Novo Triacylglycerol Biosynthesis TG(18:0/18:3(9Z,12Z,15Z)/22:6(4Z,7Z,10Z,13Z,16Z,19Z)) (SMP0074673); De Novo Triacylglycerol Biosynthesis TG(18:0/18:3(9Z,12Z,15Z)/24:0) (SMP0074674); De Novo Triacylglycerol Biosynthesis TG(18:0/18:3(9Z,12Z,15Z)/24:1(15Z)) (SMP0074675); De Novo Triacylglycerol Biosynthesis TG(18:0/18:4(6Z,9Z,12Z,15Z)/18:4(6Z,9Z,12Z,15Z)) (SMP0074676); De Novo Triacylglycerol Biosynthesis TG(18:0/18:4(6Z,9Z,12Z,15Z)/20:0) (SMP0074677); De Novo Triacylglycerol Biosynthesis TG(18:0/18:4(6Z,9Z,12Z,15Z)/20:1(11Z)) (SMP0074678); De Novo Triacylglycerol Biosynthesis TG(18:0/18:4(6Z,9Z,12Z,15Z)/20:2(11Z,14Z)) (SMP0074679); De Novo Triacylglycerol Biosynthesis TG(18:0/18:4(6Z,9Z,12Z,15Z)/20:3(5Z,8Z,11Z)) (SMP0074680); De Novo Triacylglycerol Biosynthesis TG(18:0/18:4(6Z,9Z,12Z,15Z)/20:3(8Z,11Z,14Z)) (SMP0074681); De Novo Triacylglycerol Biosynthesis TG(18:0/18:4(6Z,9Z,12Z,15Z)/20:4(5Z,8Z,11Z,14Z)) (SMP0074682); De Novo Triacylglycerol Biosynthesis TG(18:0/18:4(6Z,9Z,12Z,15Z)/20:4(8Z,11Z,14Z,17Z)) (SMP0074683); De Novo Triacylglycerol Biosynthesis TG(18:0/18:4(6Z,9Z,12Z,15Z)/20:5(5Z,8Z,11Z,14Z,17Z)) (SMP0074685); De Novo Triacylglycerol Biosynthesis TG(18:0/18:4(6Z,9Z,12Z,15Z)/22:0) (SMP0074686); De Novo Triacylglycerol Biosynthesis TG(18:0/18:4(6Z,9Z,12Z,15Z)/22:1(13Z)) (SMP0074687); De Novo Triacylglycerol Biosynthesis TG(18:0/18:4(6Z,9Z,12Z,15Z)/22:2(13Z,16Z)) (SMP0074688); De Novo Triacylglycerol Biosynthesis TG(18:0/18:4(6Z,9Z,12Z,15Z)/22:4(7Z,10Z,13Z,16Z)) (SMP0074689); De Novo Triacylglycerol Biosynthesis TG(18:0/18:4(6Z,9Z,12Z,15Z)/22:5(4Z,7Z,10Z,13Z,16Z)) (SMP0074690); De Novo Triacylglycerol Biosynthesis TG(18:0/18:4(6Z,9Z,12Z,15Z)/22:5(7Z,10Z,13Z,16Z,19Z)) (SMP0074691); De Novo Triacylglycerol Biosynthesis TG(18:0/18:4(6Z,9Z,12Z,15Z)/22:6(4Z,7Z,10Z,13Z,16Z,19Z)) (SMP0074692); De Novo Triacylglycerol Biosynthesis TG(18:0/18:4(6Z,9Z,12Z,15Z)/24:0) (SMP0074693); De Novo Triacylglycerol Biosynthesis TG(18:0/18:4(6Z,9Z,12Z,15Z)/24:1(15Z)) (SMP0074694); De Novo Triacylglycerol Biosynthesis TG(18:0/20:0/20:0) (SMP0074695); De Novo Triacylglycerol Biosynthesis TG(18:0/20:0/20:1(11Z)) (SMP0074696); De Novo Triacylglycerol Biosynthesis TG(18:0/20:0/20:2(11Z,14Z)) (SMP0074697); De Novo Triacylglycerol Biosynthesis TG(18:0/20:0/20:3(5Z,8Z,11Z)) (SMP0074698); De Novo Triacylglycerol Biosynthesis TG(18:0/20:0/20:3(8Z,11Z,14Z)) (SMP0074699); De Novo Triacylglycerol Biosynthesis TG(18:0/20:0/20:4(5Z,8Z,11Z,14Z)) (SMP0074700); De Novo Triacylglycerol Biosynthesis TG(18:0/20:0/20:4(8Z,11Z,14Z,17Z)) (SMP0074701); De Novo Triacylglycerol Biosynthesis TG(18:0/20:0/20:5(5Z,8Z,11Z,14Z,17Z)) (SMP0074702); De Novo Triacylglycerol Biosynthesis TG(18:0/20:0/22:0) (SMP0074703); De Novo Triacylglycerol Biosynthesis TG(18:0/20:0/22:1(13Z)) (SMP0074704); De Novo Triacylglycerol Biosynthesis TG(18:0/20:0/22:2(13Z,16Z)) (SMP0074705); De Novo Triacylglycerol Biosynthesis TG(18:0/20:0/22:4(7Z,10Z,13Z,16Z)) (SMP0074706); De Novo Triacylglycerol Biosynthesis TG(18:0/20:0/22:5(4Z,7Z,10Z,13Z,16Z)) (SMP0074707)